Anaerobic C4-dicarboxylate transporter dcuA (dcuA, b4138, UniProt P0ABN5)

Organism: Escherichia coli K-12 MG1655
Location: Cell inner membrane; Multi-pass membrane protein
General function: Involved in C4-dicarboxylate transmembrane transporter activity
Specific function: Responsible for the transport of C4-dicarboxylates from the periplasm across the inner membrane

Metabolites:
Fumaric acid; Hydrogen ion; L-Aspartic acid; L-Malic acid; Succinic acid

Gene Ontology:
Component: cell part; integral to membrane; intrinsic to membrane; membrane part
Function: C4-dicarboxylate transmembrane transporter activity; carboxylic acid transmembrane transporter activity; dicarboxylic acid transmembrane transporter activity; organic acid transmembrane transporter activity; substrate-specific transmembrane transporter activity; transmembrane transporter activity; transporter activity
Process: C4-dicarboxylate transport; carboxylic acid transport; dicarboxylic acid transport; establishment of localization; organic acid transport; transport

References:
PMID 2656658, PMID 9278503, PMID 7610040, PMID 15919996, PMID 9733683, PMID 16738553, PMID 8131924, PMID 7961398, PMID 2987841, PMID 3541901